Pathway figure: Dual polyamine catabolic model for signaling plant abiotic and biotic stress defense
Paper: Polyamine Catabolism in Plants: A Universal Process With Diverse Functions. Wei Wang, et al. Front Plant Sci. 2019;10:561. PMC6513885, Figure 1

Caption: Dual polyamine catabolic model for signaling plant abiotic and biotic stress defense. A stress signal is recognized by numerous sensors and is transferred by several cellular biochemical pathways. Abiotic and biotic stresses result in ROS production. The stress-signaling pathway gives also rise to intracellular PAs, which are secreted/oxidized in the apoplast by PAOs in order to supply H2O2 and several N compounds. Hydrogen peroxide and N molecules may involve further reactions, including, among others, mitogen-activated protein kinases (MAPKs) and Oxidative Signal Inducible 1 (OXI1) pathways (; ,, ; ; ; ; ). Under abiotic conditions, according to the H2O2 level created: ① when low (H2O2 below a specific threshold), it is powerfully scavenged leading to abiotic defense or ② when high (H2O2 over a specific threshold), it cannot be efficiently scavenged and PCD is caused. The abiotic tolerance stress signal (③) is received by plants generating essential signal molecules like ABA that are involved in an augmentation of PA synthesis rendering tolerance in plants (). Under biotic stress conditions, mostly Spm is secreted in the apoplast and oxidized by the respective enriched PAO, causing a H2O2 buildup (④, biotic defense) that protects plants from phytopathogenic bacteria. In the scavenging process, antioxidant enzymes are involved, such as ascorbate peroxidase (APX), in a procedure rendering defense reactions. The implication of PA oxidation to H2O2 production is not only a matter of apoplastic or cytoplastic PAOs. Polyamines are also back-converted in peroxisome, with the parallel generation of H2O2 and nitrogenous substances. Peroxisomally produced H2O2 might trigger Ca2+-penetrable canals (; ; ; ). However, the N compounds generated as a result of the PA back-conversion path are not yet elucidated. Further details are found in the text.
